GPR158 (Homo sapiens): relations recorded in Comparative Toxicogenomics Database
Gene-to-gene relations here were derived automatically, often by joining two papers through a shared chemical. They need not mean that one gene acts on the other.

GPR158 has its expression controlled by NOG [PMID 27188386].
GPR158 is affected by 17beta-hydroxy-5alpha-androstan-3-one [PMID 29581250]; 2,2',4,4'-Tetrabromodiphenyl ether [PMID 19095052]; 4,4'-sulfonyldiphenol [PMID 31601247]; Aflatoxin B2 alpha [PMID 30157460]; FR900359 [PMID 37730182]; N(alpha)-methyl-L-tryptophan [PMID 31054353]; aflatoxin B1 [PMID 27153756, 30157460]; arsenite(3-) [PMID 23974009]; benzo[a]pyrene [PMID 27901495]; bisphenol A [PMID 25181051, 27685785, 30816183, 32156529, 32528016, 34947998]; cadmium atom [PMID 35301059]; cyclosporin A [PMID 20106945]; dorsomorphin [PMID 27188386]; folic acid [PMID 21867686, 25629700]; fulvestrant [PMID 31601247]; sunitinib [PMID 31533062]; trichostatin A [PMID 24935251]; valproic acid [PMID 23179753, 24383497, 24935251, 25979313, 26272509, 27188386 and 2 more].